One subsystem of iECSE_1348, a genome-scale metabolic model of Escherichia coli SE11: 52 reactions and 14 genes.

reaction | equation | compartment | EC | gene rule | PMID
Acyl-CoA dehydrogenase (butanoyl-CoA) | Butanoyl-CoA + Flavin adenine dinucleotide oxidized <=> Crotonoyl-CoA + Flavin adenine dinucleotide reduced | cytosol | 1.3.99.3, 1.3.8.1, 1.3.99.-, 1.3.3.6, 1.3.8.7 | ECSE_0242 | -
3-hydroxyacyl-CoA dehydratase (3-hydroxybutanoyl-CoA) | (S)-3-Hydroxybutanoyl-CoA <=> Crotonoyl-CoA + H2O | cytosol | 4.2.1.150, 4.2.1.17, 4.2.1.55 | ECSE_4132 or ECSE_2650 | -
Acyl-CoA dehydrogenase (hexanoyl-CoA) | Flavin adenine dinucleotide oxidized + Hexanoyl-CoA (n-C6:0CoA) <=> Flavin adenine dinucleotide reduced + Trans-Hex-2-enoyl-CoA | cytosol | 1.3.99.3 | ECSE_0242 | -
3-hydroxyacyl-CoA dehydratase (3-hydroxyhexanoyl-CoA) | (S)-3-Hydroxyhexanoyl-CoA <=> H2O + Trans-Hex-2-enoyl-CoA | cytosol | 4.2.1.17, 4.2.1.74 | ECSE_4132 or ECSE_2650 | -
Acyl-CoA dehydrogenase (octanoyl-CoA) | Flavin adenine dinucleotide oxidized + Octanoyl-CoA (n-C8:0CoA) <=> Flavin adenine dinucleotide reduced + Trans-Oct-2-enoyl-CoA | cytosol | 1.3.99.3, 1.3.99.-, 1.3.3.6, 1.3.8.8, 1.3.8.7 | ECSE_0242 | -
3-hydroxyacyl-CoA dehydratase (3-hydroxyoctanoyl-CoA) | (S)-3-Hydroxyoctanoyl-CoA <=> H2O + Trans-Oct-2-enoyl-CoA | cytosol | 4.2.1.17, 4.2.1.74 | ECSE_4132 or ECSE_2650 | -
Acyl-CoA dehydrogenase (decanoyl-CoA) | Decanoyl-CoA (n-C10:0CoA) + Flavin adenine dinucleotide oxidized <=> Trans-Dec-2-enoyl-CoA + Flavin adenine dinucleotide reduced | cytosol | 1.3.99.3 | ECSE_0242 | -
3-hydroxyacyl-CoA dehydratase (3-hydroxydecanoyl-CoA) | (S)-3-Hydroxydecanoyl-CoA <=> Trans-Dec-2-enoyl-CoA + H2O | cytosol | 4.2.1.17, 4.2.1.74 | ECSE_4132 or ECSE_2650 | -
Acyl-CoA dehydrogenase (dodecanoyl-CoA) | Dodecanoyl-CoA (n-C12:0CoA) + Flavin adenine dinucleotide oxidized <=> Trans-Dodec-2-enoyl-CoA + Flavin adenine dinucleotide reduced | cytosol | 1.3.99.3, 1.3.99.-, 1.3.3.6, 1.3.8.8, 1.3.8.7 | ECSE_0242 | -
3-hydroxyacyl-CoA dehydratase (3-hydroxydodecanoyl-CoA) | (S)-3-Hydroxydodecanoyl-CoA <=> Trans-Dodec-2-enoyl-CoA + H2O | cytosol | 4.2.1.17, 4.2.1.74 | ECSE_4132 or ECSE_2650 | -
Acyl-CoA dehydrogenase (tetradecanoyl-CoA) | Flavin adenine dinucleotide oxidized + Tetradecanoyl-CoA (n-C14:0CoA) <=> Flavin adenine dinucleotide reduced + Trans-Tetradec-2-enoyl-CoA | cytosol | 1.3.99.3, 1.3.8.9, 1.3.99.-, 1.3.3.6, 1.3.8.8, 1.3.8.7 | ECSE_0242 | -
3-cis-2-trans-enoyl-CoA isomerase | Tetradecenoyl-CoA (n-C14:1CoA) <=> Trans-Tetradec-2-enoyl-CoA | cytosol | 5.3.3.8 | ECSE_4132 | -
3-hydroxyacyl-CoA dehydratase (3-hydroxytetradecanoyl-CoA) | (S)-3-Hydroxytetradecanoyl-CoA <=> H2O + Trans-Tetradec-2-enoyl-CoA | cytosol | 4.2.1.17, 4.2.1.74 | ECSE_4132 or ECSE_2650 | -
Acyl-CoA dehydrogenase (octadecanoyl-CoA) | Flavin adenine dinucleotide oxidized + Stearoyl-CoA (n-C18:0CoA) <=> Flavin adenine dinucleotide reduced + Trans-Octadec-2-enoyl-CoA | cytosol | - | ECSE_0242 | -
3-cis-2-trans-enoyl-CoA isomerase | Octadecenoyl-CoA (n-C18:1CoA) <=> Trans-Octadec-2-enoyl-CoA | cytosol | 5.3.3.8 | ECSE_4132 | -
3-hydroxyacyl-CoA dehydratase (3-hydroxyoctadecanoyl-CoA) | (S)-3-Hydroxyoctadecanoyl-CoA <=> H2O + Trans-Octadec-2-enoyl-CoA | cytosol | 4.2.1.134, 4.2.1.17 | ECSE_4132 or ECSE_2650 | -
3-cis-2-trans-enoyl-CoA isomerase | Hexadecenoyl-CoA (n-C16:1CoA) <=> Trans-Hexadec-2-enoyl-CoA | cytosol | 5.3.3.8 | ECSE_4132 | -
Acyl-CoA dehydrogenase (hexadecanoyl-CoA) | Flavin adenine dinucleotide oxidized + Palmitoyl-CoA (n-C16:0CoA) <=> Flavin adenine dinucleotide reduced + Trans-Hexadec-2-enoyl-CoA | cytosol | 1.3.99.3, 1.3.8.9, 1.3.99.-, 1.3.3.6, 1.3.8.8, 1.3.8.7 | ECSE_0242 | -
3-hydroxyacyl-CoA dehydratase (3-hydroxyhexadecanoyl-CoA) | (S)-3-Hydroxyhexadecanoyl-CoA <=> H2O + Trans-Hexadec-2-enoyl-CoA | cytosol | 4.2.1.17, 4.2.1.74 | ECSE_4132 or ECSE_2650 | -
3-cis-2-trans-enoyl-CoA isomerase | Octadecenoyl-CoA (n-C18:1CoA) => Trans-Octadec-2-enoyl-CoA | cytosol | 5.3.3.8 | ECSE_4132 | -
3-cis-2-trans-enoyl-CoA isomerase | Hexadecenoyl-CoA (n-C16:1CoA) => Trans-Hexadec-2-enoyl-CoA | cytosol | 5.3.3.8 | ECSE_4132 | -
3-cis-2-trans-enoyl-CoA isomerase | Tetradecenoyl-CoA (n-C14:1CoA) => Trans-Tetradec-2-enoyl-CoA | cytosol | 5.3.3.8 | ECSE_4132 | -
Acetyl-CoA C-acetyltransferase | 2 Acetyl-CoA <=> Acetoacetyl-CoA + Coenzyme A | cytosol | 2.3.1.9 | ECSE_2651 or ECSE_4131 | -
3-hydroxyacyl-CoA dehydrogenase (acetoacetyl-CoA) | Acetoacetyl-CoA + H+ + Nicotinamide adenine dinucleotide - reduced <=> (S)-3-Hydroxybutanoyl-CoA + Nicotinamide adenine dinucleotide | cytosol | 1.1.1.35 | ECSE_4132 or ECSE_2650 | -
3-hydroxyacyl-CoA dehydrogenase (acetoacetyl-CoA) | (S)-3-Hydroxybutanoyl-CoA + Nicotinamide adenine dinucleotide => Acetoacetyl-CoA + H+ + Nicotinamide adenine dinucleotide - reduced | cytosol | 1.1.1.35 | ECSE_4132 or ECSE_2650 | -
Acetyl-CoA C-acyltransferase (butanoyl-CoA) (r) | Acetyl-CoA + Butanoyl-CoA <=> 3-Oxohexanoyl-CoA + Coenzyme A | cytosol | 2.3.1.9, 2.3.1.16 | ECSE_2651 or ECSE_4131 | -
3-hydroxyacyl-CoA dehydrogenase (3-oxohexanoyl-CoA) | 3-Oxohexanoyl-CoA + H+ + Nicotinamide adenine dinucleotide - reduced <=> (S)-3-Hydroxyhexanoyl-CoA + Nicotinamide adenine dinucleotide | cytosol | 1.1.1.35, 1.1.1.211 | ECSE_4132 or ECSE_2650 | -
3-hydroxyacyl-CoA dehydrogenase (3-oxohexanoyl-CoA) | (S)-3-Hydroxyhexanoyl-CoA + Nicotinamide adenine dinucleotide => 3-Oxohexanoyl-CoA + H+ + Nicotinamide adenine dinucleotide - reduced | cytosol | 1.1.1.35, 1.1.1.211 | ECSE_4132 or ECSE_2650 | -
Acetyl-CoA C-acyltransferase (hexanoyl-CoA) (r) | Acetyl-CoA + Hexanoyl-CoA (n-C6:0CoA) <=> 3-Oxooctanoyl-CoA + Coenzyme A | cytosol | 2.3.1.9 | ECSE_2651 or ECSE_4131 | -
3-hydroxyacyl-CoA dehydrogenase (3-oxooctanoyl-CoA) | 3-Oxooctanoyl-CoA + H+ + Nicotinamide adenine dinucleotide - reduced <=> (S)-3-Hydroxyoctanoyl-CoA + Nicotinamide adenine dinucleotide | cytosol | 1.1.1.35, 1.1.1.211 | ECSE_4132 or ECSE_2650 | -
3-hydroxyacyl-CoA dehydrogenase (3-oxooctanoyl-CoA) | (S)-3-Hydroxyoctanoyl-CoA + Nicotinamide adenine dinucleotide => 3-Oxooctanoyl-CoA + H+ + Nicotinamide adenine dinucleotide - reduced | cytosol | 1.1.1.35, 1.1.1.211 | ECSE_2650 or ECSE_4132 | -
Acetyl-CoA C-acyltransferase (octanoyl-CoA) (r) | Acetyl-CoA + Octanoyl-CoA (n-C8:0CoA) <=> 3-Oxodecanoyl-CoA + Coenzyme A | cytosol | 2.3.1.9, 2.3.1.16 | ECSE_2651 or ECSE_4131 | -
3-hydroxyacyl-CoA dehydrogenase (3-oxodecanoyl-CoA) | 3-Oxodecanoyl-CoA + H+ + Nicotinamide adenine dinucleotide - reduced <=> (S)-3-Hydroxydecanoyl-CoA + Nicotinamide adenine dinucleotide | cytosol | 1.1.1.35, 1.1.1.211 | ECSE_4132 or ECSE_2650 | -
3-hydroxyacyl-CoA dehydrogenase (3-oxodecanoyl-CoA) | (S)-3-Hydroxydecanoyl-CoA + Nicotinamide adenine dinucleotide => 3-Oxodecanoyl-CoA + H+ + Nicotinamide adenine dinucleotide - reduced | cytosol | 1.1.1.35, 1.1.1.211 | ECSE_4132 or ECSE_2650 | -
Acetyl-CoA C-acyltransferase (decanoyl-CoA) (r) | Acetyl-CoA + Decanoyl-CoA (n-C10:0CoA) <=> 3-Oxododecanoyl-CoA + Coenzyme A | cytosol | 2.3.1.9 | ECSE_2651 or ECSE_4131 | -
3-hydroxyacyl-CoA dehydrogenase (3-oxododecanoyl-CoA) | 3-Oxododecanoyl-CoA + H+ + Nicotinamide adenine dinucleotide - reduced <=> (S)-3-Hydroxydodecanoyl-CoA + Nicotinamide adenine dinucleotide | cytosol | 1.1.1.35, 1.1.1.211 | ECSE_4132 or ECSE_2650 | -
3-hydroxyacyl-CoA dehydrogenase (3-oxododecanoyl-CoA) | (S)-3-Hydroxydodecanoyl-CoA + Nicotinamide adenine dinucleotide => 3-Oxododecanoyl-CoA + H+ + Nicotinamide adenine dinucleotide - reduced | cytosol | 1.1.1.35, 1.1.1.211 | ECSE_4132 or ECSE_2650 | -
Acetyl-CoA C-acyltransferase (dodecanoyl-CoA) (r) | Acetyl-CoA + Dodecanoyl-CoA (n-C12:0CoA) <=> 3-Oxotetradecanoyl-CoA + Coenzyme A | cytosol | 2.3.1.9, 2.3.1.16 | ECSE_2651 or ECSE_4131 | -
3-hydroxyacyl-CoA dehydrogenase (3-oxotetradecanoyl-CoA) | 3-Oxotetradecanoyl-CoA + H+ + Nicotinamide adenine dinucleotide - reduced <=> (S)-3-Hydroxytetradecanoyl-CoA + Nicotinamide adenine dinucleotide | cytosol | 1.1.1.35, 1.1.1.211 | ECSE_4132 or ECSE_2650 | -
3-hydroxyacyl-CoA dehydrogenase (3-oxotetradecanoyl-CoA) | (S)-3-Hydroxytetradecanoyl-CoA + Nicotinamide adenine dinucleotide => 3-Oxotetradecanoyl-CoA + H+ + Nicotinamide adenine dinucleotide - reduced | cytosol | 1.1.1.35, 1.1.1.211 | ECSE_4132 or ECSE_2650 | -
Acetyl-CoA C-acyltransferase (tetradecanoyl-CoA) (r) | Acetyl-CoA + Tetradecanoyl-CoA (n-C14:0CoA) <=> 3-Oxohexadecanoyl-CoA + Coenzyme A | cytosol | 2.3.1.9, 2.3.1.16, 2.3.1.155 | ECSE_2651 or ECSE_4131 | -
3-hydroxyacyl-CoA dehydrogenase (3-oxohexadecanoyl-CoA) | 3-Oxohexadecanoyl-CoA + H+ + Nicotinamide adenine dinucleotide - reduced <=> (S)-3-Hydroxyhexadecanoyl-CoA + Nicotinamide adenine dinucleotide | cytosol | 1.1.1.35, 1.1.1.211 | ECSE_4132 or ECSE_2650 | -
3-hydroxyacyl-CoA dehydrogenase (3-oxohexadecanoyl-CoA) | (S)-3-Hydroxyhexadecanoyl-CoA + Nicotinamide adenine dinucleotide => 3-Oxohexadecanoyl-CoA + H+ + Nicotinamide adenine dinucleotide - reduced | cytosol | 1.1.1.35, 1.1.1.211 | ECSE_4132 or ECSE_2650 | -
Acetyl-CoA acyltransferase (hexadecanoyl-CoA), (r) | 3-Oxooctadecanoyl-CoA + Coenzyme A <=> Acetyl-CoA + Palmitoyl-CoA (n-C16:0CoA) | cytosol | - | ECSE_2651 or ECSE_4131 | -
Acetyl-CoA carboxylase | Acetyl-CoA + ATP + Bicarbonate => ADP + H+ + Malonyl CoA + Phosphate | cytosol | 6.4.1.2 | ECSE_0184 and ECSE_2625 and ECSE_3536 and ECSE_3537 | -
Malonyl-CoA-ACP transacylase | Acyl carrier protein + Malonyl CoA <=> Coenzyme A + Malonyl-[acyl-carrier protein] | cytosol | 2.3.1.85, 2.3.1.86, 2.3.1.0, 2.3.1.39, 2.3.1.- | ECSE_1158 and ECSE_1156 | -
Beta-ketoacyl-ACP synthase | Acetyl-ACP + H+ + Malonyl-[acyl-carrier protein] => Acyl carrier protein + Acetoacetyl-ACP + CO2 | cytosol | 2.3.1.180, 2.3.1.85, 2.3.1.86, 2.3.1.179, 2.3.1.-, 2.3.1.41 | ECSE_2632 or ECSE_1159 | -
Acetyl-CoA ACP transacylase | Acyl carrier protein + Acetyl-CoA <=> Acetyl-ACP + Coenzyme A | cytosol | 2.3.1.180, 2.3.1.85, 2.3.1.86, 2.3.1.179, 2.3.1.-, 2.3.1.38, 2.3.1.41 | ECSE_1158 and ECSE_1155 | -
Beta-ketoacyl-ACP synthase (2) | Acetyl-CoA + H+ + Malonyl-[acyl-carrier protein] => Acetoacetyl-ACP + CO2 + Coenzyme A | cytosol | 2.3.1.180 | ECSE_1155 | -
Malonyl-ACP decarboxylase | H+ + Malonyl-[acyl-carrier protein] => Acetyl-ACP + CO2 | cytosol | 4.1.1.87 | ECSE_2632 | -
3-hydroxyacyl-CoA dehydrogenase (3-oxooctadecanoyl-CoA), peroxisomal | 3-Oxooctadecanoyl-CoA + H+ + Nicotinamide adenine dinucleotide - reduced <=> (S)-3-Hydroxyoctadecanoyl-CoA + Nicotinamide adenine dinucleotide | cytosol | 1.1.1.35 | ECSE_4132 or ECSE_2650 | -
3-hydroxyacyl-CoA dehydrogenase (3-oxooctadecanoyl-CoA) | (S)-3-Hydroxyoctadecanoyl-CoA + Nicotinamide adenine dinucleotide => 3-Oxooctadecanoyl-CoA + H+ + Nicotinamide adenine dinucleotide - reduced | cytosol | 1.1.1.35 | ECSE_4132 or ECSE_2650 | -

Genes: ECSE_2651, ECSE_4131, ECSE_0184, ECSE_2625, ECSE_3536, ECSE_3537, ECSE_0242, ECSE_1158, ECSE_1155, ECSE_4132, ECSE_2650, ECSE_2632, ECSE_1159, ECSE_1156

Subsystem: Membrane Lipid Metabolism